Pathway: dimethylallyl diphosphate biosynthesis
Organism: Bartonella tribocorum (strain DSM 28219 / CCUG 45778 / CIP 105476 / IBS 506)

Class: Isoprenoid biosynthesis

Sub-pathway: dimethylallyl diphosphate from (2E)-4-hydroxy-3-methylbutenyl diphosphate
Step 1 of 1: 4-hydroxy-3-methylbut-2-enyl diphosphate reductase, gene ispH (BT_0655), UniProt A9IQQ9, EC 1.17.7.4
  isopentenyl diphosphate + 2 oxidized [2Fe-2S]-[ferredoxin] + H2O = (2E)-4-hydroxy-3-methylbut-2-enyl diphosphate + 2 reduced [2Fe-2S]-[ferredoxin] + 2 H(+) [RHEA:24488]
  dimethylallyl diphosphate + 2 oxidized [2Fe-2S]-[ferredoxin] + H2O = (2E)-4-hydroxy-3-methylbut-2-enyl diphosphate + 2 reduced [2Fe-2S]-[ferredoxin] + 2 H(+) [RHEA:24825]
  Cofactors: [4Fe-4S] cluster
  Function: Catalyzes the conversion of 1-hydroxy-2-methyl-2-(E)-butenyl 4-diphosphate (HMBPP) into a mixture of isopentenyl diphosphate (IPP) and dimethylallyl diphosphate (DMAPP). Acts in the terminal step of the DOXP/MEP pathway for isoprenoid precursor biosynthesis.
  Evidence for the pathway: by sequence model
